Left side:
- glycolate (inside): CHEBI:29805; formula C2H3O3, charge -1; SMILES O=C([O-])CO
- (S)-malate [(S)-malate(2−)] (outside): CHEBI:15589; formula C4H4O5, charge -2; SMILES O=C([O-])C[C@H](O)C(=O)[O-]
Right side:
- glycolate (outside): CHEBI:29805; formula C2H3O3, charge -1; SMILES O=C([O-])CO
- (S)-malate [(S)-malate(2−)] (inside): CHEBI:15589; formula C4H4O5, charge -2; SMILES O=C([O-])C[C@H](O)C(=O)[O-]
Reaction SMILES (left to right): O=C([O-])CO.O=C([O-])C[C@H](O)C(=O)[O-]>>O=C([O-])CO.O=C([O-])C[C@H](O)C(=O)[O-]
Status: approved, transport across a membrane, chemically balanced.

Enzymes curated in Swiss-Prot (1 proteins, 1 organisms):
- Lactococcus lactis subsp. lactis (strain IL1403) (Streptococcus lactis): mleP, Malate transporter MleP (O07032; experimental; PMID:10441129, PMID:9218448)

Literature: PMID:10441129

These participants make up RHEA:79483: glycolate(in) + (S)-malate(out) = glycolate(out) + (S)-malate(in)
